Relations of Homo sapiens SMPD4BP in Comparative Toxicogenomics Database, through Pathway Commons

SMPD4BP is affected by aristolochic acid A [PMID 33212167]; sunitinib [PMID 31533062].